SNR13 (SGD:S000006498)
GO-CAM causal activity model. Organism: Saccharomyces cerevisiae S288C.

Annotated activities:
- SNR13 acts in rRNA methylation [PMID 10024243]
- SNR13 has rRNA 2'-O-ribose methylation guide activity [PMID 10024243]
Other statements:
- SNR13 (located in cytoplasm) [PMID 22266655]
- SNR13 (located in nucleolus) [PMID 10024243]
- SNR13 (part of box C/D methylation guide snoRNP complex) [PMID 10733567]